Galactose metabolism in Streptomyces coelicolor A3(2)
Subsystem of Sco-GEM, a genome-scale metabolic model of Streptomyces coelicolor A3(2). It holds 9 reactions and 7 genes.
The model file names no subsystems; reactions are grouped by the subsystem or pathway that their identifiers have in BiGG, VMH, KEGG or MetaCyc, so a group may be only a fragment of its pathway.

1. epimelibiose galactohydrolase (EPMGH), EC 3.2.1.22
   Epimelibiose + H2O <=> D-Galactose + D-Mannose  (cytoplasm)
   Genes: SCF85.02 [SCO0274] or SCO0284 or SCF11.21 [SCO0541]

2. 1-alpha-D-Galactosyl-myo-inositol galactohydrolase (GALIGH), EC 3.2.1.22
   1-alpha-D-Galactosyl-myo-inositol + H2O <=> D-Galactose + myo-Inositol  (cytoplasm)
   Genes: SCF85.02 [SCO0274] or SCO0284 or SCF11.21 [SCO0541]

3. D-galactose 1-epimerase (GALM2), EC 3.1.3.27
   D-Galactose <=> alpha-D-Galactose  (cytoplasm)
   Genes: SC4A7.21 [SCO2393] or SC4A7.35 [SCO2407]

4. galactosylglycerol galactohydrolase (GGLGH), EC 3.2.1.22
   Galactosylglycerol + H2O <=> D-Galactose + Glycerol  (cytoplasm)
   Genes: SCF85.02 [SCO0274] or SCO0284 or SCF11.21 [SCO0541]

5. melibiitol galactohydrolase (MELTGH), EC 3.2.1.22
   H2O + Melibiitol <=> D-Galactose + D-Sorbitol  (cytoplasm)
   Genes: SCF85.02 [SCO0274] or SCO0284 or SCF11.21 [SCO0541]

6. raffinose galactohydrolase (RAFGH), EC 3.2.1.22
   H2O + Raffinose <=> D-Galactose + Sucrose  (cytoplasm)
   Genes: SCF85.02 [SCO0274] or SCO0284 or SCF11.21 [SCO0541]

7. Alpha-galactosidase (STACHGALACT), EC 3.2.1.22
   H2O + Stachyose <=> D-Galactose + Raffinose  (cytoplasm)
   Genes: SCF85.02 [SCO0274] or SCO0284 or SCF11.21 [SCO0541]

8. galactose-6-phosphate isomerase (GAL6PI)
   D-Galactose 6-phosphate <=> D-Tagatose 6-phosphate  (cytoplasm)
   Genes: SCO5849

9. UTP--hexose-1-phosphate uridylyltransferase (GALT), EC 2.7.7.64
   alpha-D-Galactose 1-phosphate + H+ + UTP <=> Diphosphate + UDPgalactose  (cytoplasm)
   Genes: SCO3138